Operon: yggG
Species: Escherichia coli K-12 MG1655
Database: RegulonDB 14.5
Location: 3081913-3082671, forward strand
Promoter sequences: the transcription start is the capital letter

Genes in order:
1. loiP (b2936): metalloprotease LoiP

Transcription units:
- loiP, from promoter loiPp (sigma70), start -21 from loiP, sequence ccttatactgagactgagcgtcgattcacctgcaaacggcgcatttttagaataatcctgAccttgtgcggaagagaaaac. Weak evidence, PMID 23421615.
